MNXR168065: reaction in the MetaNetX namespace

Reaction: (2E)-hexenoyl-[ACP] (MNXM1091242) + NADPH (MNXM738702) = hexanoyl-[ACP] (MNXM1091243) + NADP(+) (MNXM5)
Not balanced or not checked.

The same reaction in each source database:
- Rhea 41832: (2E)-hexenoyl-[ACP] + NADPH + H(+) = hexanoyl-[ACP] + NADP(+)
